Yilmaz2016 - Genome scale metabolic model - Caenorhabditis elegans (iCEL1273) (BioModels MODEL1604210000): Glycine, serine and threonine metabolism
Organism: Caenorhabditis elegans
26 reactions and 25 genes.

- ATP + (R)-Glycerate -> 3-Phospho-D-glycerate + ADP + H+ in the cytosol. ATP:(R)-glycerate 3-phosphotransferase, encoded by C13B9.2.
- 3-Phospho-D-glycerate + Nicotinamide adenine dinucleotide <-> 3-Phosphohydroxypyruvate + H+ + Nicotinamide adenine dinucleotide - reduced in the cytosol. 3-Phospho-D-glycerate:NAD+ 2-oxidoreductase, encoded by phdh-1.
- 3-Phosphohydroxypyruvate + L-Glutamate <-> 2-Oxoglutarate + O-Phospho-L-serine in the cytosol. 3-Phosphoserine:2-oxoglutarate aminotransferase, encoded by F26H9.5.
- H2O + O-Phospho-L-serine -> Phosphate + L-Serine in the cytosol. O-phospho-L-serine phosphohydrolase, encoded by Y62E10A.13.
- Pyruvate + L-Serine <-> L-Alanine + Hydroxypyruvate in the cytosol. L-Serine:pyruvate aminotransferase, encoded by agxt-1.
- L-Serine -> Ammonium + Pyruvate in the cytosol. L-serine ammonia-lyase, encoded by srdh-1 or Y51H7C.9.
- L-Homocysteine + L-Serine <-> L-Cystathionine + H2O in the cytosol. L-serine hydro-lyase (adding homocysteine, encoded by cbs-1 or cbs-2.
- L-Cystathionine + H2O -> 2-Oxobutanoate + L-Cysteine + Ammonium in the cytosol. L-cystathionine cysteine-lyase (deaminating, 2-oxobutanoate-forming), encoded by cbl-1 or cth-1 or cth-2.
- L-Threonine -> 2-Oxobutanoate + Ammonium in the cytosol. L-threonine ammonia-lyase (2-oxobutanoate-forming), encoded by srdh-1 or Y51H7C.9.
- L-Serine + 5,6,7,8-Tetrahydrofolate <-> Glycine + H2O + 5,10-Methylenetetrahydrofolate in the mitochondria. 5,10-Methylenetetrahydrofolate:glycine hydroxymethyltransferase, encoded by mel-32.
- Glycine + H+ + Lipoylprotein -> S-Aminomethyldihydrolipoylprotein + CO2 in the mitochondria. glycine:lipoylprotein oxidoreductase (decarboxylating and acceptor-aminomethylating), encoded by gldc-1 and (gcsh-1 or gcsh-2).
- S-Aminomethyldihydrolipoylprotein + 5,6,7,8-Tetrahydrofolate -> Dihydrolipolprotein + 5,10-Methylenetetrahydrofolate + Ammonium in the mitochondria. S-aminomethyldihydrolipoylprotein:(6S)-tetrahydrofolate aminomethyltransferase (ammonia-forming), encoded by gcst-1 and (gcsh-1 or gcsh-2).
- Dihydrolipolprotein + Nicotinamide adenine dinucleotide <-> H+ + Lipoylprotein + Nicotinamide adenine dinucleotide - reduced in the mitochondria. dihydrolipoylprotein:NAD+ oxidoreductase, encoded by dld-1 and (gcsh-1 or gcsh-2).
- Acetyl-CoA + Glycine <-> L-2-Amino-3-oxobutanoate + Coenzyme A in the mitochondria. Acetyl-CoA:glycine C-acetyltransferase, encoded by T25B9.1.
- Nicotinamide adenine dinucleotide + L-Threonine <-> L-2-Amino-3-oxobutanoate + H+ + Nicotinamide adenine dinucleotide - reduced in the mitochondria. L-Threonine:NAD+ oxidoreductase, encoded by F08F3.4.
- L-2-Amino-3-oxobutanoate + H+ -> Aminoacetone + CO2 in the mitochondria. L-2-Amino-3-oxobutanoic acid decarboxylation, no gene assigned.
- Aminoacetone + H2O + O2 -> Methylglyoxal + Ammonium + Hydrogen peroxide in the mitochondria. aminoacetone:oxygen oxidoreductase(deaminating), encoded by amx-2.
- L-Threonine <-> Acetaldehyde + Glycine in the mitochondria. L-threonine acetaldehyde-lyase (glycine-forming), encoded by R102.4.
- Choline + Flavin adenine dinucleotide oxidized <-> Betaine aldehyde + Flavin adenine dinucleotide reduced in the mitochondria. choline:acceptor 1-oxidoreductase, encoded by chdh-1.
- Betaine aldehyde + H2O + Nicotinamide adenine dinucleotide -> Glycine betaine + 2 H+ + Nicotinamide adenine dinucleotide - reduced in the mitochondria. p-Cumic alcohol:NADP+ oxidoreductase, encoded by alh-9.
- Betaine aldehyde + Nicotinamide adenine dinucleotide phosphate + H2O -> Glycine betaine + Nicotinamide adenine dinucleotide phosphate - reduced + 2 H+ in the mitochondria. p-Cumic alcohol:NADP+ oxidoreductase, encoded by alh-9.
- L-Threonine <-> Acetaldehyde + Glycine in the cytosol. L-threonine acetaldehyde-lyase (glycine-forming), encoded by R102.4.
- Glycine + H2O + O2 -> Glyoxylate + Hydrogen peroxide + Ammonium in the cytosol. glycine:oxygen oxidoreductase (deaminating), encoded by daao-1.
- L-Allo-threonine <-> Acetaldehyde + Glycine in the cytosol. L-Allothreonine acetaldehyde-lyase, encoded by R102.4.
- Pyruvate + L-Serine <-> L-Alanine + Hydroxypyruvate in the mitochondria. L-Serine:pyruvate aminotransferase, encoded by agxt-1.
- Aminoacetone + H2O + O2 -> Methylglyoxal + Ammonium + Hydrogen peroxide in the cytosol. aminoacetone:oxygen oxidoreductase (deaminating), encoded by amx-2.

Genes: C13B9.2, phdh-1, F26H9.5, Y62E10A.13, agxt-1, srdh-1, Y51H7C.9, mel-32, gcst-1, gcsh-1, gcsh-2, gldc-1, dld-1, daao-1, cbs-1, cbs-2, cbl-1, cth-1, cth-2, alh-9, chdh-1, R102.4, T25B9.1, F08F3.4, amx-2